# MFS transporter, DHA1 family, purine base/nucleoside efflux pump
KEGG ortholog K18567
Symbol: pbuE

Functional classification
- KEGG Orthology (KO) > Brite Hierarchies > Protein families: signaling and cellular processes > Transporters
- Transporters > Major facilitator superfamily (MFS) > Drug transporters > Drug:H+ antiporter-1 (12 spanner) (DHA1) family

Genes in model organisms
- Bacillus subtilis subsp. subtilis 168: pbuE
- Pseudomonas aeruginosa PAO1: PA2092, PA3303

Cross-references
- COG: COG2814
- TC: 2.A.1.2.25

References
- Sheremet AS et al. Enhancement of extracellular purine nucleoside accumulation by Bacillus strains through genetic modifications of genes involved in nucleoside export. J Ind Microbiol Biotechnol 38:65-70 (2011) PMID:20814730
- Zakataeva NP et al. A new function for the Bacillus PbuE purine base efflux pump: efflux of purine nucleosides. Res Microbiol 158:659-65 (2007) PMID:17935948
